Organism: Pseudomonas aeruginosa PAO1
Location: Cytoplasmic Membrane

Protein: conserved hypothetical protein (PA4387); also called fxsA